OR10J5: pathway-derived functional interactions
Reactome functional interaction network. Organism: Homo sapiens.

OR10J5 is functionally linked, without direction, to [same complex, shared input] GNAL, GNB1, GNG13.